Compound: Dihydrocorynantheine
KEGG compound C16953
Also called: 18,19-Dihydrocorynantheine

## Properties
  Formula: C22H28N2O3
  Exact mass: 368.2100
  Mol weight: 368.47

## Cross-references
  CAS: 50439-68-4
  PubChem: 96023440
  KNApSAcK: C00025166
  NIKKAJI: J143.479I
